RHEA:69771: a short-chain fatty aldehyde + NAD(+) + H2O = a short-chain fatty acid + NADH + 2 H(+)

Left side:
- a short-chain fatty aldehyde [short-chain fatty aldehyde]: CHEBI:188447; formula CHOR, charge 0; SMILES *C=O
- NAD(+) [NAD(1−)]: CHEBI:57540; formula C21H26N7O14P2, charge -1; SMILES NC(=O)c1ccc[n+]([C@@H]2O[C@H](COP(=O)([O-])OP(=O)([O-])OC[C@H]3O[C@@H](n4cnc5c(N)ncnc54)[C@H](O)[C@@H]3O)[C@@H](O)[C@H]2O)c1
- H2O [water]: CHEBI:15377; formula H2O, charge 0; SMILES O
Right side:
- a short-chain fatty acid [short-chain fatty acid anion]: CHEBI:58951; formula CO2R, charge -1; SMILES *C(=O)[O-]
- NADH [NADH(2−)]: CHEBI:57945; formula C21H27N7O14P2, charge -2; SMILES NC(=O)C1=CN([C@@H]2O[C@H](COP(=O)([O-])OP(=O)([O-])OC[C@H]3O[C@@H](n4cnc5c(N)ncnc54)[C@H](O)[C@@H]3O)[C@@H](O)[C@H]2O)C=CC1
- 2 x H(+) [hydron]: CHEBI:15378; formula H, charge 1; SMILES [H+]
Reaction SMILES (left to right): *C([H])=O.NC(=O)C1=CC=C[N+]([C@@H]2O[C@H](COP(=O)([O-])OP(=O)([O-])OC[C@H]3O[C@@H](N4C=NC5=C4N=CN=C5N)[C@H](O)[C@@H]3O)[C@@H](O)[C@H]2O)=C1.[H]O[H]>>*C(=O)[O-].NC(=O)C1=CN([C@@H]2O[C@H](COP(=O)([O-])OP(=O)([O-])OC[C@H]3O[C@@H](N4C=NC5=C4N=CN=C5N)[C@H](O)[C@@H]3O)[C@@H](O)[C@H]2O)C=CC1.[H+].[H+]
Status: approved, chemically balanced.
Gene Ontology function: GO:0102673 fatty aldehyde dehydrogenase (NAD+) activity
Specific form of: a fatty aldehyde + NAD(+) + H2O = a fatty acid + NADH + 2 H(+) (RHEA:49832)
General form of 1 reaction(s):
- pentanal + NAD(+) + H2O = pentanoate + NADH + 2 H(+) (RHEA:69092)
